Type: protein
Organism: Homo sapiens

Curated causal relations that act on it:
AURKA (Aurora kinase A) up-regulates the activity of [this protein] by phosphorylation.
  Evidence (PMID 23829974; Homo sapiens): We report for the first time that during mitotic cell division, heterochromatin protein 1γ colocalizes and is phosphorylated at serine 83 in G2/M phase by Aurora A.

PRKACA (cAMP-dependent protein kinase catalytic subunit alpha) up-regulates [this protein] by phosphorylation at Ser93 (KDGTKRKsLSDSESD).
  Evidence (PMID 16531993; Homo sapiens): We demonstrate that p-ser 83-hp1gamma has an exclusively euchromatic localization, interacts with ku70 (a regulatory protein involved in multiple nuclear procesess), has impaired silencing activity and serves as a marker for transcription elongation.

Regulated entity: CBX3
Identifier: Q13185
Protein name: Chromobox protein homolog 3